EC 1.14.13.22: cyclohexanone monooxygenase (BRENDA) (part 5 of 5)

Protein in Arthrobacter sp. L661: A5HLX5 (gene chnB) [Kim 2008]
Natural substrates and products in Arthrobacter sp. L661: cyclohexanone + NADPH + H+ + O2 -> epsilon-caprolactone + NADP+ + H2O [Kim 2008]
Substrates and products in Arthrobacter sp. L661: 1,2-cyclohexandione + NADPH + H+ + O2 -> ? + NADP+ + H2O (18% of the activity with cyclohexanone) [Kim 2008]; 1,3-cyclohexandione + NADPH + H+ + O2 -> ? + NADP+ + H2O (5% of the activity with cyclohexanone) [Kim 2008]; cyclohexanone + NADPH + H+ + O2 -> epsilon-caprolactone + NADP+ + H2O (best substrate, an asymmetric Baeyer-Villiger biooxidation, overview) [Kim 2008]; substrate specificity of the recombinant His-tagged enzyme, overview [Kim 2008]

Protein in Rhodococcus sp. Phi1: chnB (Q84H73) [Kim 2008]
Natural substrates and products in Rhodococcus sp. Phi1: cyclohexanone + NADPH + H+ + O2 -> epsilon-caprolactone + NADP+ + H2O [Kim 2008]
Substrates and products in Rhodococcus sp. Phi1: 1,2-cyclohexandione + NADPH + H+ + O2 -> ? + NADP+ + H2O (2% of the activity with cyclohexanone) [Kim 2008]; 1,4-cyclohexandione + NADPH + H+ + O2 -> ? + NADP+ + H2O (90% of the activity with cyclohexanone) [Kim 2008]; cyclohexanone + NADPH + H+ + O2 -> epsilon-caprolactone + NADP+ + H2O (an asymmetric Baeyer-Villiger biooxidation, overview) [Kim 2008]; no activity with 1,3-cyclohexandione [Kim 2008]

Protein in Rhodococcus sp. Phi2: chnB (Q84H76) [Kim 2008]
Natural substrates and products in Rhodococcus sp. Phi2: cyclohexanone + NADPH + H+ + O2 -> epsilon-caprolactone + NADP+ + H2O [Kim 2008]
Substrates and products in Rhodococcus sp. Phi2: 1,3-cyclohexandione + NADPH + H+ + O2 -> ? + NADP+ + H2O (4% of the activity with cyclohexanone) [Kim 2008]; 1,4-cyclohexandione + NADPH + H+ + O2 -> ? + NADP+ + H2O (164% of the activity with cyclohexanone) [Kim 2008]; cyclohexanone + NADPH + H+ + O2 -> epsilon-caprolactone + NADP+ + H2O (an asymmetric Baeyer-Villiger biooxidation, overview) [Kim 2008]; no activity with 1,2-cyclohexandione [Kim 2008]

Protein in Rhodococcus sp. TK6: Q6RXW1 (gene chnB) [Kim 2008]
Natural substrates and products in Rhodococcus sp. TK6: cyclohexanone + NADPH + H+ + O2 -> epsilon-caprolactone + NADP+ + H2O [Kim 2008]
Substrates and products in Rhodococcus sp. TK6: 1,2-cyclohexandione + NADPH + H+ + O2 -> ? + NADP+ + H2O (24% of the activity with cyclohexanone) [Kim 2008]; 1,3-cyclohexandione + NADPH + H+ + O2 -> ? + NADP+ + H2O (4% of the activity with cyclohexanone) [Kim 2008]; cyclohexanone + NADPH + H+ + O2 -> epsilon-caprolactone + NADP+ + H2O (best substrate, an asymmetric Baeyer-Villiger biooxidation, overview) [Kim 2008]; no activity with cyclodecanone [Kim 2008]

Protein in Ilyonectria destructans ATCC 11011: G8H1L8 [Leipold 2012]
Substrates and products in Ilyonectria destructans ATCC 11011: 2-methyl-cyclohexanone + NADPH + H+ + O2 -> 1-oxa-2-oxo-3-methylcycloheptane + NADP+ + H2O (79.2% of the activity with cyclohexanone) [Leipold 2012]; 2-methyl-cyclopentanone + NADPH + H+ + O2 -> 1-oxa-2-oxo-3-methylcyclohexane + NADP+ + H2O (60.5% of the activity with cyclohexanone) [Leipold 2012]; cyclobutanone + NADPH + H+ + O2 -> 1-oxa-2-oxo-cyclopentane + NADP+ + H2O (86.9% of the activity with cyclohexanone) [Leipold 2012]; cycloheptanone + NADPH + H+ + O2 -> 1-oxa-2-oxo-cyclooctane + NADP+ + H2O (23.5% of the activity with cyclohexanone) [Leipold 2012]; cyclohexanone + NADPH + H+ + O2 -> epsilon-caprolactone + NADP+ + H2O (best substrate) [Leipold 2012]

Protein in Thermocrispum municipale DSM 44D49: A0A1L1QK39 [Romero 2016]
Substrates and products in Thermocrispum municipale DSM 44D49: 2 thioanisole + NADPH + H+ + O2 -> (R)-thioanisole sulfoxide + (S)-thioanisole sulfoxide + 2 NADP+ + 2 H2O (the enzyme produces both enantiomers, leading to an ee of only 16% for the (R)-sulfoxide) [Romero 2016]; 2-butanone + NADPH + H+ + O2 -> ethyl acetate + NADP+ + H2O (the ratio between the products methyl propanoate and ethyl acetate was found to be about 3:7 in the absence of any cosolvent. The effect of various solvents at 15% concentration is inspected. The strongest effect on regioselectivity is observed with 2-methyl-1,3-dioxolane (15%), which leads to almost exclusive production of ethyl acetate. 1,3-Dioxane and 1,4-dioxane have a more moderate influence, since about 40% of the total product is methyl propanoate. 30% methanol or ethanol as cosolvents have a negligible effect on enzyme regioselectivity) [Romero 2016]; bicyclo[3.2.0]hept-2-en-6-one + NADPH + H+ + O2 -> ? (the enzyme produces all four possible lactones) [Romero 2016]; cyclohexanone + NADPH + H+ + O2 -> hexano-6-lactone + NADP+ + H2O [Romero 2016]; cyclopentanone + NADPH + H+ + O2 -> ? [Romero 2016]

Protein in Rhodococcus ruber Phi 2: F5CEP3 [Brzostowicz 2003]
Natural substrates and products in Rhodococcus ruber Phi 2: cyclohexanone + NADPH + O2 -> epsilon-caprolactone + NADP+ + H2O (initial step of the degradation of cyclohexanone to adipic acid) [Brzostowicz 2003]
Substrates and products in Rhodococcus ruber Phi 2: cyclohexanone + NADPH + O2 -> hexano-6-lactone + NADP+ + H2O [Brzostowicz 2003]; also oxidizes a large variety of cyclic and linear ketones [Brzostowicz 2003]

Protein in Arthrobacter sp. CA1: low activity [Ougham 1982]
Natural substrates and products in Arthrobacter sp. CA1: cyclohexanone + NADPH + O2 -> 1-oxa-2-oxocycloheptane + NADP+ + H2O (pathway) [Ougham 1982]
Substrates and products in Arthrobacter sp. CA1: cyclohexanone + NADPH + O2 -> 6-hexanolide + NADP+ + H2O [Ougham 1982]

Protein in Rhodococcus pyridinivorans Phi 1: studied in [Brzostowicz 2003]
Natural substrates and products in Rhodococcus pyridinivorans Phi 1: cyclohexanone + NADPH + O2 -> hexano-6-lactone + NADP+ + H2O [Brzostowicz 2003]
Substrates and products in Rhodococcus pyridinivorans Phi 1: also oxidizes a large variety of cyclic and linear ketones [Brzostowicz 2003]

References:
[Ougham 1982] Ougham, H.J.; Trudgill, P.W. Metabolism of cyclohexaneacetic acid and cyclohexanebutyric acid by Arthrobacter sp. strain CA1 (1982), J. Bacteriol., 150, 1172-1182.
[Brzostowicz 2003] Brzostowicz, P.C.; Walters, D.M.; Thomas, S.M.; Nagarajan, V.; Rouviere, P.E. mRNA differential display in a microbial enrichment culture: simultaneous identification of three cyclohexanone monooxygenases from three species (2003), Appl. Environ. Microbiol., 69, 334-342.
[Kim 2008] Kim, Y.; Jung, S.; Chung, Y.; Yu, C.; Rhee, I. Cloning and characterization of a cyclohexanone monooxygenase gene from Arthrobacter sp. L661 (2008), Biotechnol. Bioprocess Eng., 13, 40-47.
[Leipold 2012] Leipold, F.; Wardenga, R.; Bornscheuer, U.T. Cloning, expression and characterization of a eukaryotic cycloalkanone monooxygenase from Cylindrocarpon radicicola ATCC 11011 (2012), Appl. Microbiol. Biotechnol., 94, 705-717.
[Romero 2016] Romero, E.; Castellanos, J.R.; Mattevi, A.; Fraaije, M.W. Characterization and crystal structure of a robust cyclohexanone monooxygenase (2016), Angew. Chem. Int. Ed. Engl., 55, 15852-15855 .